Compound: beta-D-Mannosylphosphodecaprenol
KEGG compound C04150

[Properties]
Formula: C56H93O9P
Exact mass: 940.6557
Mol weight: 941.30

[Reactions]
beta-D-Mannosylphosphodecaprenol + 1,6-alpha-D-Mannosyloligosaccharide <=> Decaprenol phosphate + 1,6-alpha-D-Mannosyl-1,6-alpha-D-mannosyloligosaccharide (R06046, EC 2.4.1.199)
beta-D-Mannosylphosphodecaprenol + 1,6-alpha-D-Mannosyloligosaccharide(n) <=> Decaprenol phosphate + 1,6-alpha-D-Mannosyloligosaccharide(n+1) (R06074, EC 2.4.1.199)
beta-D-Mannosylphosphodecaprenol + Triacylated phosphatidyl-myo-inositol tetramannoside <=> Decaprenol phosphate + Triacylated phosphatidyl-myo-inositol pentamannoside (R11997, EC 2.4.1.-)
beta-D-Mannosylphosphodecaprenol + Tetraacylated phosphatidyl-myo-inositol tetramannoside <=> Decaprenol phosphate + Tetraacylated phosphatidyl-myo-inositol pentamannoside (R11998, EC 2.4.1.-)

[Pathways]
Lipoarabinomannan (LAM) biosynthesis (map00571)

[Classification]
Lipids > PR  Prenol lipids > PR03 Polyprenols > PR0302 Bactoprenol monophosphates

[Cross-references]
PubChem: 6835
NIKKAJI: J2.747.030K
